7 reactions in ModelSEED biochemistry, ordered through shared intermediates.

1. rxn02296 | 6-Carboxyhyxanoate:CoA ligase (AMP-forming) | ATP + CoA + Pimelate <=> PPi + AMP + Pimeloyl-CoA | EC 6.2.1.14; dG'0 -3.2 +/- 1.6 kcal/mol (dGPredictor)
2. rxn02297 | 6-Carboxyhexanoyl-CoA:L-alanine C-carboxyhexanoyltransferase (decarboxylating) | L-Alanine + H+ + Pimeloyl-CoA <=> CoA + CO2 + 8-Amino-7-oxononanoate | EC 2.3.1.47
3. rxn40439 | L-lysine:8-amino-7-oxononanoate aminotransferase | L-Lysine + 8-Amino-7-oxononanoate <=> 7-8-Diaminononanoate + Allysine | EC 2.6.1.105; dG'0 0.6 +/- 0.4 kcal/mol (eQuilibrator)
4. rxn02277 | 7,8-Diaminononanoate:carbon-dioxide cyclo-ligase | ATP + CO2 + 7-8-Diaminononanoate <=> ADP + Phosphate + 3 H+ + Dethiobiotin | EC 6.3.3.3
5. rxn17731 | biotin synthase | 2 S-Adenosyl-L-methionine + L-Cysteine + Dethiobiotin => L-Alanine + 2 L-Methionine + BIOT + 2 5'-Deoxyadenosine | EC 2.8.1.6
6. rxn17732 | biotin synthase | 2 S-Adenosyl-L-methionine [inside] + L-Cysteine [outside] + Dethiobiotin [inside] + Sulfurated-Sulfur-Acceptors [inside] <=> L-Alanine [outside] + 2 L-Methionine [inside] + BIOT [inside] + 2 5'-Deoxyadenosine [inside] + Unsulfurated-Sulfur-Acceptors [inside] | EC 2.8.1.6
7. rxn46205 | unnamed reaction | 2 S-Adenosyl-L-methionine + Dethiobiotin + 2 Reduced-2Fe-2S-Ferredoxins + Sulfurated-Sulfur-Acceptors <=> 2 L-Methionine + H+ + BIOT + 2 5'-Deoxyadenosine + 2 Oxidized-2Fe-2S-Ferredoxins + Unsulfurated-Sulfur-Acceptors | EC 2.8.1.6

The MetaCyc pathway above is biotin biosynthesis II.
Classes: Biotin Biosynthesis; Vitamin Biosynthesis; Cofactor, Prosthetic Group, Electron Carrier, and Vitamin Biosynthesis
Contains: 8-amino-7-oxononanoate biosynthesis III; biotin biosynthesis from 8-amino-7-oxononanoate II